Signalling family: ADGRL signalling
Organism: Mus musculus
Source: CellChatDB v2

Ligand -> receptor pairs (+ joins subunits):
Flrt1 -> Adgrl1 (cell-cell contact; PMID 25728924, 34022279, 27091502, 35907405)
Flrt2 -> Adgrl1 (cell-cell contact; PMID 25728924, 34022279, 27091502, 35907405)
Flrt3 -> Adgrl1 (cell-cell contact; PMID 25728924, 34022279, 27091502, 35907405)
Nrxn1 -> Adgrl1 (cell-cell contact; PMID 25728924, 34022279, 27091502, 35907405)
Nrxn2 -> Adgrl1 (cell-cell contact; PMID 25728924, 34022279, 27091502, 35907405)
Nrxn3 -> Adgrl1 (cell-cell contact; PMID 25728924, 34022279, 27091502, 35907405)
Tenm1 -> Adgrl1 (cell-cell contact; PMID 25728924, 34022279, 27091502, 35907405)
Tenm2 -> Adgrl1 (cell-cell contact; PMID 25728924, 34022279, 27091502, 35907405)
Tenm3 -> Adgrl1 (cell-cell contact; PMID 25728924, 34022279, 27091502, 35907405)
Tenm4 -> Adgrl1 (cell-cell contact; PMID 25728924, 34022279, 27091502, 35907405)
Tenm2+Flrt1 -> Adgrl1 (cell-cell contact; PMID 25728924, 34022279, 27091502, 35907405)
Tenm2+Flrt3 -> Adgrl1 (cell-cell contact; PMID 25728924, 34022279, 27091502, 35907405)
Tenm4+Flrt1 -> Adgrl1 (cell-cell contact; PMID 25728924, 34022279, 27091502, 35907405)
Tenm4+Flrt3 -> Adgrl1 (cell-cell contact; PMID 25728924, 34022279, 27091502, 35907405)
Flrt1 -> Adgrl2 (cell-cell contact; PMID 25728924, 34022279, 27091502, 35907405)
Flrt2 -> Adgrl2 (cell-cell contact; PMID 25728924, 34022279, 27091502, 35907405)
Flrt3 -> Adgrl2 (cell-cell contact; PMID 25728924, 34022279, 27091502, 35907405)
Tenm1 -> Adgrl2 (cell-cell contact; PMID 25728924, 34022279, 27091502, 35907405)
Tenm2 -> Adgrl2 (cell-cell contact; PMID 25728924, 34022279, 27091502, 35907405)
Tenm3 -> Adgrl2 (cell-cell contact; PMID 25728924, 34022279, 27091502, 35907405)
Tenm4 -> Adgrl2 (cell-cell contact; PMID 25728924, 34022279, 27091502, 35907405)
Tenm2+Flrt3 -> Adgrl2 (cell-cell contact; PMID 25728924, 34022279, 27091502, 35907405)
Flrt1 -> Adgrl3 (cell-cell contact; PMID 25728924, 34022279, 27091502, 35907405)
Flrt2 -> Adgrl3 (cell-cell contact; PMID 25728924, 34022279, 27091502, 35907405)
Flrt3 -> Adgrl3 (cell-cell contact; PMID 25728924, 34022279, 27091502, 35907405)
Tenm1 -> Adgrl3 (cell-cell contact; PMID 25728924, 34022279, 27091502, 35907405)
Tenm2 -> Adgrl3 (cell-cell contact; PMID 25728924, 34022279, 27091502, 35907405)
Tenm3 -> Adgrl3 (cell-cell contact; PMID 25728924, 34022279, 27091502, 35907405)
Tenm4 -> Adgrl3 (cell-cell contact; PMID 25728924, 34022279, 27091502, 35907405)
Unc5a -> Adgrl3 (cell-cell contact; PMID 25728924, 34022279, 27091502, 35907405)
Tenm3+Flrt1 -> Adgrl3 (cell-cell contact; PMID 25728924, 34022279, 27091502, 35907405)
Tenm3+Flrt3 -> Adgrl3 (cell-cell contact; PMID 25728924, 34022279, 27091502, 35907405)

Ligand-side genes: Flrt1 (Leucine-rich repeat transmembrane protein FLRT1); Flrt2 (Leucine-rich repeat transmembrane protein FLRT2); Flrt3 (Leucine-rich repeat transmembrane protein FLRT3); Nrxn1 (Neurexin-1); Nrxn2 (Neurexin-2); Nrxn3 (Neurexin-3); Tenm1 (Teneurin-1); Tenm2 (Teneurin-2); Tenm3 (Teneurin-3); Tenm4 (Teneurin-4); Unc5a (Netrin receptor UNC5A)
Receptor genes: Adgrl1 (Adhesion G protein-coupled receptor L1); Adgrl2 (Adhesion G protein-coupled receptor L2); Adgrl3 (Adhesion G protein-coupled receptor L3)